MNXR102943: Phospholipid: diacylglycerol acyltransferase (18:1(9Z))

Reaction: 1,2-Diacyl-sn-glycerol (1-(11Z)-octadecenoyl,2-(9Z)-octadecenoyl, 18:1(11Z)/18:1(9Z)) (MNXM145566) + 1-octadecanoyl,2-(9Z)-octadecenoyl-sn-glycerol 3-phosphate (MNXM145678) = Triacylglycerol (18:1(11Z)/18:1(9Z)/18:1(9Z)) (MNXM728169) + 1-octadecanoyl-sn-glycero-3-phosphate (MNXM734212)
Not balanced or not checked.
Compounds:
- 1,2-Diacyl-sn-glycerol (1-(11Z)-octadecenoyl,2-(9Z)-octadecenoyl, 18:1(11Z)/18:1(9Z)) (MNXM145566; biggM:12dgr18111Z1819Z)
- 1-octadecanoyl,2-(9Z)-octadecenoyl-sn-glycerol 3-phosphate (MNXM145678; biggM:pa1801819Z)
- Triacylglycerol (18:1(11Z)/18:1(9Z)/18:1(9Z)) (MNXM728169; biggM:tag18111Z1819Z1819Z)
- 1-octadecanoyl-sn-glycero-3-phosphate (MNXM734212; chebi:74565), C21H41O7P, charge -2, SMILES CCCCCCCCCCCCCCCCCC(=O)OC[C@@H](O)COP(=O)([O-])[O-]

The same reaction in each source database:
- BiGG PLDAGAT18111Z1819Z1819Z2 (Phospholipid: diacylglycerol acyltransferase (18:1(9Z))): 1-octadecanoyl-sn-glycerol 3-phosphate + Triacylglycerol (18:1(11Z)/18:1(9Z)/18:1(9Z)) = 1,2-Diacyl-sn-glycerol (1-(11Z)-octadecenoyl,2-(9Z)-octadecenoyl, 18:1(11Z)/18:1(9Z)) + 1-octadecanoyl,2-(9Z)-octadecenoyl-sn-glycerol 3-phosphate
